tetrapropylammonium
Rattus norvegicus, Comparative Toxicogenomics Database, MeSH C052377

Interactions in context:
- tetrapropylammonium inhibits the reaction [SLC47A1 protein affects the uptake of Paraquat] (PMID 17495125)
